Gene list: AGC_FAMILY_AGC1_SUBFAMILY
Species: Arabidopsis thaliana
Database: PlantGSEA
Description: AGC Family ,AGC1 subfamily

phylogenetic tree, presence of motifs in catalytic, N- and C-terminal to the catalytic domain, signature motifs in the activation domain (also called T loop) between kinase subdomains VII and VIII, hydrophobic PIF domain
Collection: TAIR Gene Family

Genes (17):
- AGC1.5 (AGC kinase 1.5)
- AGC1.7 (AGC kinase 1.7)
- AT2G36350 (Protein kinase superfamily protein)
- AT2G44830 (Protein kinase superfamily protein)
- AT3G44610 (Protein kinase superfamily protein)
- AT5G03640 (Protein kinase superfamily protein)
- AT5G40030 (Protein kinase superfamily protein)
- ATPK7 (Protein kinase superfamily protein)
- D6PK (D6 protein kinase)
- D6PKL1 (D6 protein kinase like 1)
- D6PKL2 (D6 protein kinase like 2)
- KIPK (KCBP-interacting protein kinase)
- PID (Protein kinase superfamily protein)
- PID2 (AGC (cAMP-dependent, cGMP-dependent and protein kinase C) kinase family protein)
- RSH3
- WAG1 (WAG 1)
- WAG2 (Protein kinase superfamily protein)
